EC 1.14.14.67: 11-hydroxysugiol 20-monooxygenase (BRENDA)
Reaction: 11-hydroxysugiol + [reduced NADPH-hemoprotein reductase] + O2 = 11,20-dihydroxysugiol + [oxidized NADPH-hemoprotein reductase] + H2O
Class: Oxidoreductases > Acting on paired donors, with incorporation or reduction of molecular oxygen > With reduced flavin or flavoprotein as one donor, and incorporation of one atom of oxygen into the other donor
Synonyms: CYP76AK1

Guo, J.; Ma, X.; Cai, Y.; Ma, Y.; Zhan, Z.; Zhou, Y.J.; Liu, W.; Guan, M.; Yang, J.; Cui, G.; Kang, L.; Yang, L.; Shen, Y.; Tang, J.; Lin, H.; Ma, X.; Jin, B.; Liu, Z.; Peters, R.J.; Zhao, Z.K.; Huang, L. Cytochrome P450 promiscuity leads to a bifurcating biosynthetic pathway for tanshinones (2016), New Phytol., 210, 525-534 .
Organisms: Salvia miltiorrhiza
Protein: CYP76AK1 (A0A125QZE2)
Substrates and products: 11-hydroxyferruginol + [reduced NADPH-hemoprotein reductase] + O2 -> 11,20-dihydroxyferruginol + [oxidized NADPH-hemoprotein reductase] + H2O; 11-hydroxysugiol + [reduced NADPH-hemoprotein reductase] + O2 -> 11,20-dihydroxysugiol + [oxidized NADPH-hemoprotein reductase] + H2O; enzyme hydroxylates 11-hydroxyferruginol and 11-hydroxysugiol at C-20 to give 11,20-dihydroxyferruginal and 11,20-dihydroxysugiol
Source tissue: hairy root
Crystal structure: homology modeling of structure
Cloning: expression in Saccharomyces cerevisiae
Names used: CYP76AK1